nfixa (ZFIN:ZDB-GENE-080722-15)
Organism: Danio rerio
Type: Gene Ontology causal activity model

Annotated activities:
- nfixa acts causally upstream of or within skeletal muscle fiber development [mutant phenotype: PMID 23482488]
- nfixa acts causally upstream of or within skeletal muscle tissue development [genetic interaction: PMID 27880909]